4-nitrobenzoate degradation (MetaCyc pathway; reactions matched in BKMS-react)

-  (EC 1.7.1): 4-nitrobenzoate + NADPH + H+ = 4-hydroxylaminobenzoate + H2O + NADP+
   note: natural substrates
   ids: MetaCyc R364-RXN
-  (EC 1.7.1): 4-nitrobenzoate + NADH + H+ = 4-hydroxylaminobenzoate + H2O + NAD+
   note: natural substrates
   ids: MetaCyc R364-RXN_WOP
-  (EC 4.3.3): H+ + 4-hydroxylaminobenzoate + H2O = protocatechuate + ammonium
   note: natural substrates
   ids: MetaCyc R365-RXN
Gene names in square brackets are Swiss-Prot proteins with that EC number.